Organism: Chlamydia abortus (strain DSM 27085 / S26/3) (Chlamydophila abortus)

Sub-pathway: 1-deoxy-D-xylulose 5-phosphate from D-glyceraldehyde 3-phosphate and pyruvate
Step 1 of 1: 1-deoxy-D-xylulose-5-phosphate synthase, gene dxs (CAB301), UniProt Q5L6H4, EC 2.2.1.7
  D-glyceraldehyde 3-phosphate + pyruvate + H(+) = 1-deoxy-D-xylulose 5-phosphate + CO2 [RHEA:12605]
  Cofactors: Mg(2+), thiamine diphosphate
  Evidence for the pathway: by sequence model

Pathway: 1-deoxy-D-xylulose 5-phosphate biosynthesis (metabolic intermediate biosynthesis) in Chlamydia abortus (strain DSM 27085 / S26/3) (Chlamydophila abortus).
